IL37
Organism: Homo sapiens
Identifier: Q9NZH6
Protein name: Interleukin-37

Regulation collected from pathway and interaction resources:
- CASP1 (Caspase-1) activates IL37 [InnateDB, SPIKE; PMID 12096920]
- Binding partners, no direction known: IL18BP [HPRD, InnateDB; PMID 12381835]; IL37 [HINT, IntAct; PMID 12096920, 28783685, 30819901]; SMAD3 [HINT, HPRD, InnateDB, SPIKE; PMID 15527767, 20935647]

Intercellular roles and location: extracellular, intracellular, ligand, secreted